Organism: Mus musculus
Source: CORUM 5.0

Subunits:
Blm
Msh4
Rpa1
Rpa2
Rpa3

Complex: RPA-MSH4-BLM complex